Pathway figure: Wnt signaling pathways and the regulation by Wnt antagonists and the bone microenvironment
Paper: Wnt Antagonists in Hematopoietic and Immune Cell Fate:Implications for Osteoporosis Therapies. Betsabel Chicana, et al. Curr Osteoporos Rep. ;17(2):49-58. PMC6715281, Fig. 1
Candidate Homo sapiens genes, from OCR of the figure and alias matching: SOST, LRP6, LRP5, ROR2, RYK, APC, VHL, UNK, XIC, HIF1A

Caption: Overview of Wnt signaling pathways and the regulation by Wnt antagonists and the bone microenvironment. a Schematic of canonical (left) and non-canonical (right) Wnt pathways. In canonical Wnt signaling, binding of ligands like Wnt3a to Frizzled family receptors results in the release of β-catenin from the Axin/GSK3/APC/DSH/GBP complex, allowing β-catenin to translocate from the cytoplasm into the nucleus for Wnt target gene transcription. In the non-canonical Wnt/JNK pathway, β-catenin is not utilized. Non-canonical Wnt ligands such as Wnt5a also bind to Frizzled receptors, but utilize the Ror2/Ryk coreceptors to activate downstream phosphorylation of JNK by ERK. Phosphorylated JNK then translocates into the nucleus to activate Wnt target gene transcription. b Under normoxic conditions, PHDs hydroxylate HIF1α, allowing von Hippel-Lindau (Vhl) protein to ubiquitinate Hif1a, which is subsequently degraded. In normal conditions SOST binds to LRP 5/6 and antagonizes Wnt3a c Under hypoxic conditions, PHDs do not hydroxylate HIF1α, and VHL protein is inactivated. Therefore, HIF1α is not ubiquitinated or degraded, and is translocated into the nucleus to bind HIF1β to activate transcription of hypoxia-induced genes. Genetos et al. demonstrated that under hypoxic conditions, SOST is decreased in osteoblasts, which could lead to an increase in canonical Wnt signaling. There is evidence that Hif1α and β-catenin can act as co-activators, but how hypoxia affects Wnt signaling is not well understood. d In Dmp-Cre driven Vhl-knockout mice, which have been used as a model to study the effects of Hif1α stabilization in osteocytes in vivo, Sost expression is diminished. In turn, this decrease may may result in increased canonical Wnt signaling and promote the building of bone mass. However, whether the osteocytes or the other cells within the bone and marrow microenvironments of Vhl-conditional knockout are truly hypoxic awaits further investigation.
